Proposed heterologous biosynthetic pathway for the production of diosmetin, chrysoeriol, and luteolin 3′,4′-dimethyl ether in S
Use of 3-Deoxy-D-arabino-heptulosonic acid 7-phosphate Synthase (DAHP Synthase) to Enhance the Heterologous Biosynthesis of Diosmetin and Chrysoeriol in an Engineered Strain of Streptomyces albidoflavus. Álvaro Pérez-Valero, et al. Int J Mol Sci. 2024 Mar;25(5). PMC10931780, F4

Proposed heterologous biosynthetic pathway for the production of diosmetin, chrysoeriol, and luteolin 3′,4′-dimethyl ether in S. albidoflavus. Black arrows connect the necessary reactions to reach the biosynthesis of luteolin. Blue arrows represent the reactions carried out in the strain S. albidoflavus UO-FLAV-004-DIO. Finally, green arrows represent the reactions carried out in the strain S. albidoflavus UO-FLAV-004-CHR. Dashed arrows indicate a reaction carried out by an endogenous enzyme of S. albidoflavus
